A KEGG ortholog group

This ortholog is LIM and cysteine-rich domains protein 1.
KEGG ortholog K24417
Symbol: LMCD1

[Genes in model organisms]
- Homo sapiens (human): LMCD1
- Rattus norvegicus (rat): Lmcd1
